Relations of Homo sapiens iron(3+) in Recon X, through Pathway Commons
The pairs below are inferred automatically from reactions and complexes. Any citations are for those, not for the pair itself.

iron(3+) is produced from iron(2+) [PMID 199619, 2154449, 8299992, 8695634, 8942986, 9162052 and 8 more].
iron(3+) is used to produce dehydroascorbide(1-) [PMID 11230685, 12755454]; iron(2+) [PMID 2154449, 9162052, 9722559, 11230685, 12755454, 16227996 and 6 more].
iron(3+) reacts with L-ascorbate [PMID 11230685, 12755454].